hsa-miR-4632-3p
Homo sapiens, DIANA-TarBase

Experimentally supported targets (5):
ASRGL1, DOK6, H4C4, RACK1, SLC25A17
